Organism: Staphylococcus aureus subsp. aureus USA300_TCH1516
Source: Abasy Atlas

Targets (4):
- Sauraur_010100000169, immunoglobulin G binding protein A
- USA300HOU_0122, immunoglobulin G binding protein A
- stsP-stpH, S01 family glutamyl endopeptidase
- USA300HOU_0996, glutamyl endopeptidase

Regulon: USA300HOU_0123 regulon
